Text mining of the figure suggests these Homo sapiens genes: TLR4, MAL, MYD88, IRF1, HMGB1, IRF3, CXCL10
Text mining of the figure suggests these Mus musculus genes: Tlr4, Mal, Myd88, Irf1, Hmgb1, Irf3, Cxcl10

Caption: Role of TLR4 in hepatic I/R injury. Signaling through the pattern recognition receptor TLR4 mediates multiple inflammatory pathways following hepatic I/R. The activation of TLR4 signaling is dependent, in part, on circulating DAMPs. Downstream signaling events include the TRIF-dependent activation of IRF3, the production of Type I IFN, and upregulation of CXCL10. Additionally, TLR4 activation of IRF1 promotes release of the DAMP, HMGB1. Lastly, TLR4 activation is thought to suppress the cytoprotective HO-1 pathway.
Paper: Toll-Like Receptors in Hepatic Ischemia/Reperfusion and Transplantation. John Evankovich, et al. Gastroenterol Res Pract. 2010;2010:537263. PMC2929604, F1
Pathway figure: Role of TLR4 in hepatic I/R injury
